# transcription initiation factor TFIIH subunit 2
KEGG ortholog K03142
Symbol: TFIIH2, GTF2H2, SSL1

Pathways
Basal transcription factors (map03022)
Nucleotide excision repair (map03420)
Viral carcinogenesis (map05203)

Functional classification
KEGG Orthology (KO) > Brite Hierarchies > Protein families: genetic information processing > Transcription machinery
KEGG Orthology (KO) > Brite Hierarchies > Protein families: genetic information processing > DNA repair and recombination proteins
Transcription machinery > Eukaryotic type > RNA polymerase II system > Basal transcription factors > TFIIH
DNA repair and recombination proteins > Eukaryotic type > SSBR (single strand breaks repair) > NER (nucleotide excision repair) > TFIIH complex

Genes in model organisms
Homo sapiens (human): GTF2H2, GTF2H2C, GTF2H2C_2
Mus musculus (house mouse): Gtf2h2
Drosophila melanogaster (fruit fly): Ssl1
Caenorhabditis elegans (nematode): gtf-2H2C
Saccharomyces cerevisiae (budding yeast): SSL1
Arabidopsis thaliana (thale cress): GTF2H2
Rattus norvegicus (rat): Gtf2h2
Danio rerio (zebrafish): gtf2h2
Schizosaccharomyces pombe (fission yeast): ssl1
Oryza sativa japonica (Japanese rice): 4336358

Cross-references
GO: 0016251

References
Svejstrup JQ et al. RNA polymerase transcription factor IIH holoenzyme from yeast. J Biol Chem 269:28044-8 (1994) PMID:7961739
Sung P et al. Reconstitution of TFIIH and requirement of its DNA helicase subunits, Rad3 and Rad25, in the incision step of nucleotide excision repair. J Biol Chem 271:10821-6 (1996) PMID:8631896
